# NELFE (negative elongation factor complex member E)

Organism: Homo sapiens
Source: CollecTRI2
Regulator class: candidate transcription cofactor
Content: signed links from curated resources and from text mining of abstracts (ExTRI2); counts in brackets are statements of an increase or a decrease

Activated targets (7):
- PRL (prolactin): ExTRI2; PMID 30332301
- CSNK2B (casein kinase 2 beta): ExTRI2; PMID 33526068
- MYC (MYC proto-oncogene, bHLH transcription factor): ExTRI2; PMID 30833661
- NR3C1 (nuclear receptor subfamily 3 group C member 1): ExTRI2; PMID 26504077
- IGFBP1 (insulin like growth factor binding protein 1): ExTRI2; PMID 30332301
- CTNNB1 (catenin beta 1): ExTRI2; PMID 31638184
- HSPA4 (heat shock protein family A (Hsp70) member 4): ExTRI2; PMID 31026237

Repressed targets (3):
- CCN2 (cellular communication network factor 2): ExTRI2; PMID 35041643
- CXCL8 (C-X-C motif chemokine ligand 8): ExTRI2; PMID 26340924
- NDRG2 (NDRG family member 2): ExTRI2 (0 up, 2 down); PMID 31638184

Targets with no sign in the literature, given a positive sign by the database's default rules (3):
- E2F2 (E2F transcription factor 2): ExTRI2; PMID 34295816
- GPX3 (glutathione peroxidase 3): ExTRI2; PMID 25825477
- KAT2B (lysine acetyltransferase 2B): ExTRI2; PMID 37117180
